Protein lipoylation via endogenous pathway in Exiguobacterium sp. (strain ATCC BAA-1283 / AT1b)

Class: Protein modification

Sub-pathway: protein N(6)-(lipoyl)lysine from octanoyl-[acyl-carrier-protein]
Member: Octanoyl-[GcvH]:protein N-octanoyltransferase, gene lipL (EAT1b_1400), UniProt C4KZ14, EC 2.3.1.204
  N(6)-octanoyl-L-lysyl-[glycine-cleavage complex H protein] + L-lysyl-[lipoyl-carrier protein] = N(6)-octanoyl-L-lysyl-[lipoyl-carrier protein] + L-lysyl-[glycine-cleavage complex H protein] [RHEA:20213]
  Evidence for the pathway: by sequence model
Member: Octanoyltransferase LipM, gene lipM (EAT1b_1404), UniProt C4KZ18, EC 2.3.1.181
  octanoyl-[ACP] + L-lysyl-[protein] = N(6)-octanoyl-L-lysyl-[protein] + holo-[ACP] + H(+) [RHEA:17665]
  Evidence for the pathway: by sequence model
